Caption: Cells in low glucose perform gluconeogenesis (Dark cells), as would be required in low glucose medium. During this process, dark cells predominantly budget aspartate for their carbon needs to synthesize trehalose. The accumulated trehalose reserves in the dark cells allow them to survive environmental challenges including desiccation and repeated freeze/thaw cycles. Trehalose also accumulates externally, and once threshold levels of external trehalose are reached, some cells stochastically switch to the light state and utilize this trehalose to fuel their high glycolysis and pentose phosphate pathway (PPP) activity. Cells that switch to the light cell state predominantly use aspartate as a ‘nitrogen’ source to synthesize nucleotides via PPP, while utilizing trehalose for their carbon needs. This makes light cells primed for proliferation, which in turn results in increased or directional colony expansion. This metabolic specialization and division of labor between the light and dark cells creates a cross-feeding system (built around trehalose), and allows the colony as a whole to survive unfavorable conditions and forage efficiently even in nutrient limiting conditions.
Paper: Resource plasticity-driven carbon-nitrogen budgeting enables specialization and division of labor in a clonal community. Sriram Varahan, et al. eLife. 2020;9:e57609. PMC7467726, F6
Pathway figure: Model: Metabolite plasticity allowing differential carbon/nitrogen resource budgeting of aspartate drives metabolic specialization resulting in division of labor
